MNXR169327: reaction in the MetaNetX namespace

Reaction: 2 reduced [adrenodoxin] (MNXM1091352) + 25-hydroxy-24-oxocalciol (MNXM35711) + O2 (MNXM735438) = 2 oxidized [adrenodoxin] (MNXM1091353) + (1S)-1,25-dihydroxy-24-oxocalciol (MNXM735795) + H2O (WATER)
Not balanced or not checked.
Compounds:
- reduced [adrenodoxin] (MNXM1091352; rheaG:9998)
- 25-hydroxy-24-oxocalciol (MNXM35711; chebi:47805), C27H42O3, charge 0, SMILES C=C1CC[C@H](O)C/C1=C/C=C1\CCC[C@]2(C)[C@@H]([C@H](C)CCC(=O)C(C)(C)O)CC[C@@H]12
- O2 (MNXM735438; chebi:15379), O2, charge 0, SMILES O=O
- oxidized [adrenodoxin] (MNXM1091353; rheaG:9999)
- (1S)-1,25-dihydroxy-24-oxocalciol (MNXM735795; chebi:47812), C27H42O4, charge 0, SMILES C=C1/C(=C\C=C2/CCC[C@]3(C)[C@@H]([C@H](C)CCC(=O)C(C)(C)O)CC[C@@H]23)C[C@@H](O)C[C@@H]1O
- H2O (WATER; mnx:WATER), H2O, charge 0, SMILES [H]O[H]

The same reaction in each source database:
- Rhea 49068: 25-hydroxy-24-oxocalciol + 2 reduced [adrenodoxin] + O2 + 2 H(+) = (1S)-1,25-dihydroxy-24-oxocalciol + 2 oxidized [adrenodoxin] + H2O
